Target: CNR1
Organism: Homo sapiens
Identifier: P21554
Protein name: Cannabinoid receptor 1

Regulation collected from pathway and interaction resources:
1. GNAI2 (Guanine nucleotide-binding protein G(i) subunit alpha-2) acts on CNR1 [CellTalkDB, EMBRACE, Fantom5, HINT, HPRD, Ramilowski2015, connectomeDB2020, iTALK; PMID 35637350, 11168387]
2. DAGLA complex acts on CNR1 [CellChatDB, CellPhoneDB; PMID 15115777]
3. DAGLB complex acts on CNR1 [CellChatDB, CellPhoneDB; PMID 15115777]
4. MET (Hepatocyte growth factor receptor) acts on CNR1 [HPRD, PhosphoPoint; PMID 11894096]
5. TCN2 (Transcobalamin-2) acts on CNR1 [CellTalkDB, EMBRACE, Fantom5, STRING, iTALK; PMID 32196115]
6. Signalling regulators without a cited paper, each inhibits CNR1: CCK [Wang]
7. Signalling regulators without a cited paper, each activates CNR1: WAS [Cui2007, Wang]
8. FOXO1 (Forkhead box protein O1) represses transcription of CNR1 [ARACNe-GTEx, ExTRI, NTNU.Curated, TFactS, DoRothEA confidence A; PMID 15688035, 16690806]
9. STAT6 (Signal transducer and activator of transcription 6) induces transcription of CNR1 [ExTRI, TRRUST, DoRothEA confidence D; PMID 17041005, 18156315]
10. FOXP3 (Forkhead box protein P3) regulates transcription of CNR1 [HTRIdb; PMID 20554955]
11. hsa-miR-212-5p targets the mRNA of CNR1 [miRTarBase; PMID 35978628]
12. 5281969 acts on CNR1 [Guide2Pharma; PMID 7565624, 8819477]
13. 104895 activates CNR1 [SIGNOR; PMID 31160049]
14. Binding partners, no direction known: ADORA2A [HINT, IntAct; PMID 17356572, 23296780, 28102227]; CNR1 [BioGRID, HINT, IntAct; PMID 24091169, 20590567, 27984180, 28734930]

Intercellular roles and location: cell surface, extracellular, intracellular, plasma membrane, plasma membrane transmembrane, receptor, transmembrane
NetPath pathways: Brain-derived neurotrophic factor (BDNF)